Compound: Complement component 4c
KEGG compound C22543
Also called: C4c

[Properties]
- Sequence: (A-1 chain) ALEILQEEDL IDEDDIPVRS FFPENWLWRV ETVDRFQILT LWLPDSLTTW EIHGLSLSKT KGLCVATPVQ LRVFREFHLH LRLPMSVRRF EQLELRPVLY NYLDKNLTVS VHVSPVEGLC LAGGGGLAQQ VLVPAGSARP VAFSVVPTAA AAVSLKVVAR GSFEFPVGDA VSKVLQIEKE GAIHREELVY ELNPLDHRGR (A-2 chain) NGFKSHALQL NNRQIRGLEE ELQFSLGSKI NVKVGGNSKG TLKVLRTYNV LDMKNTTCQD LQIEVTVKGH VEYTMEANED YEDYEYDELP AKDDPDAPLQ PVTPLQLFEG (B chain) KPRLLLFSPS VVHLGVPLSV GVQLQDVPRG QVVKGSVFLR NPSRNNVPCS PKVDFTLSSE RDFALLSLQV PLKDAKSCGL HQLLRGPEVQ LVAHSPWLKD SLSRTTNIQG INLLFSSRRG HLFLQTDQPI YNPGQRVRYR VFALDQKMRP STDTITVMVE NSHGLRVRKK EVYMPSSIFQ DDFVIPDISE PGTWKISARF SDGLESNSST QFEVKKYVLP NFEVKITPGK PYILTVPGHL DEMQLDIQAR YIYGKPVQGV AYVRFGLLDE DGKKTFFRGL ESQTKLVNGQ SHISLSKAEF QDALEKLNMG ITDLQGLRLY VAAAIIESPG GEMEEAELTS WYFVSSPFSL DLSKTKRHLV PGAPFLLQAL VREMSGSPAS GIPVKVSATV SSPGSVPEVQ DIQQNTDGSG QVSIPIIIPQ TISELQLSVS AGSPHPAIAR LTVAAPPSGG PGFLSIERPD SRPPRVGDTL NLNLRAVGSG ATFSHYYYMI LSRGQIVFMN REPKRTLTSV SVFVDHHLAP SFYFVAFYYH GDHPVANSLR VDVQAGACEG KLELSVDGAK QYRNGESVKL HLETDSLALV ALGALDTALY AAGSKSHKPL NMGKVFEAMN SYDLGCGPGG GDSALQVFQA AGLAFSDGDQ WTLSRKRLSC PKEKTT (G chain) EAPKVVEEQE SRVHYTVCIW RNGKVGLSGM AIADVTLLSG FHALRADLEK LTSLSDRYVS HFETEGPHVL LYFDSVPTSR ECVGFEAVQE VPVGLVQPAS ATLYDYYNPE RRCSVFYGAP SKSRLLATLC SAEVCQCAEG KCPRQRRALE RGLQDEDGYR MKFACYYPRV EYGFQVKVLR EDSRAAFRLF ETKITQVLHF TKDVKAAANQ MRNFLVRASC RLRLEPGKEY LIMGLDGATY DLEGHPQYLL DSNSWIEEMP SERLCRSTRQ RAACAQLNDF LQEYGTQGCQ V
- Type: Peptide
- Organism: Homo sapiens

[Pathways]
- Complement and coagulation cascades (map04610)

[Networks]
- Complement cascade (nt06513)

[Cross-references]
- PubChem: 497619902
